# AseR regulon

Organism: Bacillus clausii KSM-K16
Source: RegPrecise 3
Regulator type: Transcription factor
Regulation mode: repressor
Size: 3 genes in 1 operons
Method: comparative genomics reconstruction; positions are relative to the first gene's start codon

Regulated operons:
- aseR-aseA-arsC. Site: TATATTAGCATTTACTTATATA at -66 (score 6.9). Genes: aseR (ABC0835): Transcriptional regulator of arsenic resistance, ArsR family; aseA (ABC0836): Arsenic efflux pump protein; arsC (ABC0837): Arsenate reductase (EC 1.20.4.1).

Biological process: Arsenic resistance
Effector: Arsenite
Regulator family: ArsR
Regulator locus tag: ABC0835
Regulog: AseR - Bacillales
